Drug: Potassium metaphosphate (NF)
KEGG drug D05582

## Properties
- Formula: PO3. K
- Exact mass: 117.9222
- Mol weight: 118.07

## Efficacy
- Pharmaceutic aid (buffering agent)

## Cross-references
- CAS: 7790-53-6
- PubChem: 47207246
- ChEBI: 148438
- LigandBox: D05582
- NIKKAJI: J43.944D
